Cbx3: innate immunity interactions
Curated in InnateDB. Organism: Mus musculus.

- Cbx3 interacts with Ccl3 (physical association; Ccl3 dna). chromatin immunoprecipitation assay, macrophage, peritoneal macrophage, PMID 26322480
- Cbx3 interacts with Cxcl2 (physical association; Cxcl2 dna). chromatin immunoprecipitation assay, macrophage, peritoneal macrophage, PMID 26322480
- Cbx3 interacts with Myo10 (physical association; Myo10 dna). chromatin immunoprecipitation assay, macrophage, peritoneal macrophage, PMID 26322480
- Cbx3 interacts with Nfkb2 (physical association; Nfkb2 dna). chromatin immunoprecipitation assay, macrophage, peritoneal macrophage, PMID 26322480
- Cbx3 interacts with Stat1 (physical association). chromatin immunoprecipitation assay, macrophage, peritoneal macrophage, PMID 26322480
- Cbx3 interacts with Tap1 (physical association; Tap1 dna). chromatin immunoprecipitation assay, macrophage, peritoneal macrophage, PMID 26322480